Slc6a8 (MGI:MGI:2147834)
Organism: Mus musculus
Type: Gene Ontology causal activity model

Annotated activities:
- Slc6a8 has creatine transmembrane transporter activity [PMID 7953292]
- Slc6a8 acts causally upstream of or within creatine transmembrane transport [PMID 7953292]